Glycosphingolipid biosynthesis - lacto and neolacto series in an organism that the file does not name
Subsystem of Published model mus_musculus, a genome-scale metabolic model of an organism that the file does not name. It holds 46 reactions.
The model file names no subsystems; reactions are grouped by the subsystem or pathway that their identifiers have in BiGG, VMH, KEGG or MetaCyc, so a group may be only a fragment of its pathway.

- UDP-N-acetyl-D-glucosamine + Lactosylceramide → UDP + Lc3Cer in the cytosol. R05971, no gene assigned.
- UDP-D-galactose + Lc3Cer → UDP + Paragloboside in the cytosol. R05977, no gene assigned.
- UDP-N-acetyl-D-glucosamine + Paragloboside → UDP + nLc5Cer_i in the cytosol. R05975, no gene assigned.
- UDP-D-galactose + nLc5Cer_i → UDP + nLc6Cer in the cytosol. R06033, no gene assigned.
- UDP-N-acetyl-D-glucosamine + nLc6Cer → UDP + nLc7Cer in the cytosol. R05974, no gene assigned.
- nLc6Cer + GDP-L-fucose → GDP + VI2Fuc-nLc6 in the cytosol. galactoside 2-alpha-L-fucosyltransferase / xyloglucan alpha-(1,2)-fucosyltransferase (FUT1) (FT1), no gene assigned.
- VI2Fuc-nLc6 + GDP-L-fucose → GDP + (Gal)3(Glc)1(GlcNAc)2(LFuc)2(Cer)1 in the cytosol. R06076, no gene assigned.
- (Gal)3(Glc)1(GlcNAc)2(LFuc)2(Cer)1 + GDP-L-fucose → GDP + (Gal)3(Glc)1(GlcNAc)2(LFuc)3(Cer)1 in the cytosol. R06227, no gene assigned.
- UDP-D-galactose + VI2Fuc-nLc6 → UDP + (Gal)4(Glc)1(GlcNAc)2(LFuc)1(Cer)1 in the cytosol. R06190, no gene assigned.
- VI2Fuc-nLc6 + UDP-N-acetyl-D-galactosamine → UDP + (Gal)3(GalNAc)1(Glc)1(GlcNAc)2(LFuc)1(Cer)1 in the cytosol. R06193, no gene assigned.
- CMP-N-acetylneuraminate + nLc6Cer → CMP + VI3NeuAc-nLc6Cer in the cytosol. R06037, no gene assigned.
- nLc6Cer + GDP-L-fucose → GDP + V3Fuc-nLc6Cer in the cytosol. R06038, no gene assigned.
- V3Fuc-nLc6Cer + GDP-L-fucose → GDP + V3Fuc,III3Fuc-nLc6Cer in the cytosol. R06221, no gene assigned.
- UDP-N-acetyl-D-glucosamine + nLc6Cer → UDP + (Gal)3(Glc)1(GlcNAc)3(Cer)1 in the cytosol. R06189, no gene assigned.
- UDP-D-galactose + (Gal)3(Glc)1(GlcNAc)3(Cer)1 → UDP + iso-nLc8Cer in the cytosol. R06021, no gene assigned.
- iso-nLc8Cer + GDP-L-fucose → GDP + Monofucosyllactoisooctaosylceramide in the cytosol. galactoside 2-alpha-L-fucosyltransferase / xyloglucan alpha-(1,2)-fucosyltransferase (FUT1) (FT1), no gene assigned.
- Monofucosyllactoisooctaosylceramide + GDP-L-fucose → GDP + (Gal)4(Glc)1(GlcNAc)3(LFuc)2(Cer)1 in the cytosol. R06086_c, no gene assigned.
- iso-nLc8Cer + GDP-L-fucose → GDP + Monofucosyllactoisooctaosylceramide_i in the cytosol. R06089, no gene assigned.
- Monofucosyllactoisooctaosylceramide_i + GDP-L-fucose → GDP + (Gal)4(Glc)1(GlcNAc)3(LFuc)2(Cer)1 in the cytosol. R06090, no gene assigned.
- nLc6Cer + GDP-L-fucose → GDP + III3Fuc-nLc6Cer in the cytosol. R06230, no gene assigned.
- UDP-D-galactose + Paragloboside → UDP + nLc5Cer in the cytosol. R05978, no gene assigned.
- nLc5Cer + GDP-L-fucose → GDP + Type II B antigen in the cytosol. galactoside 2-alpha-L-fucosyltransferase / xyloglucan alpha-(1,2)-fucosyltransferase (FUT1) (FT1), no gene assigned.
- Paragloboside + GDP-L-fucose → GDP + IV2Fuc-nLc4Cer in the cytosol. galactoside 2-alpha-L-fucosyltransferase / xyloglucan alpha-(1,2)-fucosyltransferase (FUT1) (FT1), no gene assigned.
- UDP-D-galactose + IV2Fuc-nLc4Cer → UDP + Type II B antigen in the cytosol. R06029, no gene assigned.
- IV2Fuc-nLc4Cer + GDP-L-fucose → GDP + III3,IV2Fuc-nLc4Cer in the cytosol. R06095, no gene assigned.
- IV2Fuc-nLc4Cer + UDP-N-acetyl-D-galactosamine → UDP + (Gal)2 (GalNAc)1 (Glc)1 (GlcNAc)1 (LFuc)1 (Cer)1 in the cytosol. R06187, no gene assigned.
- UDP-D-galactose + (Gal)2 (GalNAc)1 (Glc)1 (GlcNAc)1 (LFuc)1 (Cer)1 → UDP + (Gal)3(GalNAc)1(Glc)1(GlcNAc)1(LFuc)1(Cer)1 in the cytosol. R06198, no gene assigned.
- (Gal)3(GalNAc)1(Glc)1(GlcNAc)1(LFuc)1(Cer)1 + GDP-L-fucose → GDP + Type IIIH glycolipid in the cytosol. R06031_c, no gene assigned.
- Type IIIH glycolipid + UDP-N-acetyl-D-galactosamine → UDP + Type IIIA glycolipid in the cytosol. R06197, no gene assigned.
- Paragloboside + GDP-L-fucose → GDP + III3Fuc-nLc4Cer in the cytosol. R06025, no gene assigned.
- CMP-N-acetylneuraminate + Paragloboside → CMP + Sialyl-3-paragloboside in the cytosol. R06026, no gene assigned.
- CMP-N-acetylneuraminate + Sialyl-3-paragloboside → CMP + 3',8'-LD1 in the cytosol. R06032, no gene assigned.
- Sialyl-3-paragloboside + GDP-L-fucose → GDP + IV3NeuAc,III3Fuc-nLc4Cer in the cytosol. R06075, no gene assigned.
- CMP-N-acetylneuraminate + Paragloboside → CMP + Sialyl-6-paragloboside in the cytosol. R06215, no gene assigned.
- UDP-D-galactose + Lc3Cer → UDP + Lc4Cer in the cytosol. R06006, no gene assigned.
- CMP-N-acetylneuraminate + Lc4Cer → CMP + 3'-isoLM1 in the cytosol. R06153, no gene assigned.
- Lc4Cer + GDP-L-fucose → GDP + IV2Fuc-Lc4Cer in the cytosol. galactoside 2-alpha-L-fucosyltransferase / xyloglucan alpha-(1,2)-fucosyltransferase (FUT1) (FT1), no gene assigned.
- IV2Fuc-Lc4Cer + UDP-N-acetyl-D-galactosamine → UDP + Type IA glycolipid in the cytosol. R06167, no gene assigned.
- UDP-D-galactose + IV2Fuc-Lc4Cer → UDP + Type IB glycolipid in the cytosol. R06168, no gene assigned.
- UDP-D-galactose + Lc4Cer → UDP + (Gal)3(Glc)1(GlcNAc)1(Cer)1 in the cytosol. R06169, no gene assigned.
- (Gal)3(Glc)1(GlcNAc)1(Cer)1 + GDP-L-fucose → GDP + Type IB glycolipid in the cytosol. Galactoside alpha-1,2-L-fucosyltransferase, no gene assigned.
- nLc8Cer + GDP-L-fucose → GDP + (Gal)4(Glc)1(GlcNAc)3(LFuc)1(Cer)1 in the cytosol. R06039, no gene assigned.
- (Gal)4(Glc)1(GlcNAc)3(LFuc)1(Cer)1 + GDP-L-fucose → GDP + (Gal)4(Glc)1(GlcNAc)3(LFuc)2(Cer)1 in the cytosol. R06222, no gene assigned.
- (Gal)4(Glc)1(GlcNAc)3(LFuc)2(Cer)1 + GDP-L-fucose → GDP + (Gal)4(Glc)1(GlcNAc)3(LFuc)3(Cer)1 in the cytosol. R06224, no gene assigned.
- (Gal)4(GalNAc)1(Glc)1(GlcNAc)2(LFuc)1(Cer)1 + GDP-L-fucose → GDP + (Gal)4(GalNAc)1(Glc)1(GlcNAc)2(LFuc)2(Cer)1 in the cytosol. R06041_c, no gene assigned.
- (Gal)4(GalNAc)1(Glc)1(GlcNAc)2(LFuc)2(Cer)1 + UDP-N-acetyl-D-galactosamine → UDP + Type IIIAb in the cytosol. R06191, no gene assigned.